MNXR162289: Phosphatidic acid phosphatase(C18:0,C18:0)

Reaction: Diacylglycerol(plasmodium,C18:0,C18:0) + phosphate = Phosphatidic acid(plasmodium,C18:0,C18:0) + H2O
Not balanced or not checked.
Compounds:
- Diacylglycerol(plasmodium,C18:0,C18:0) (MNXM1092769; biggM:dag_pf_18_0_18_0)
- phosphate (MNXM9; chebi:43474), HO4P, charge -2, SMILES [H]OP(=O)([O-])[O-]
- Phosphatidic acid(plasmodium,C18:0,C18:0) (MNXM1093600; biggM:pa_pf_18_0_18_0)
- H2O (WATER; mnx:WATER), H2O, charge 0, SMILES [H]O[H]

The same reaction in each source database:
- BiGG PPAP_18_0_18_3 (Phosphatidic acid phosphatase(C18:0,C18:0)): Phosphate + Diacylglycerol(plasmodium,C18:0,C18:0) = H2O H2O + Phosphatidic acid(plasmodium,C18:0,C18:0)
